iECO103_1326: Murein Recycling
Organism: Escherichia coli O103:H2 str. 12009
37 reactions and 28 genes.

reaction | equation | compartment | EC | gene rule | PMID
Murein D,D-endopeptidase (murein3px4p) (periplasm) | H2O + Two disacharide linked murein units, tripeptide crosslinked tetrapeptide (A2pm->D-ala) (middle of chain) → Two linked disacharide tetrapeptide and tripeptide murein units (uncrosslinked, middle of chain) | periplasm | - | dacB [ECO103_3929] or mepA [ECO103_2793] or pbpG [ECO103_2610] | -
Murein lytic transglycosylase (murein4p3p) (periplasm) | Two linked disacharide tetrapeptide and tripeptide murein units (uncrosslinked, middle of chain) → N-Acetyl-D-glucosamine(anhydrous)N-Acetylmuramyl-tripeptide + N-Acetyl-D-glucosamine(anhydrous)N-Acetylmuramyl-tetrapeptide | periplasm | - | emtA [ECO103_1295] or yfhD [ECO103_3079] or mltC [ECO103_3546] or slt [ECO103_5253] or mltA [ECO103_3356] or mltB [ECO103_3236] | -
GlcNAc-anhMurNAc tripeptide transport in via proton symport (periplasm) | N-Acetyl-D-glucosamine(anhydrous)N-Acetylmuramyl-tripeptide [periplasm] + H+ [periplasm] → N-Acetyl-D-glucosamine(anhydrous)N-Acetylmuramyl-tripeptide [cytosol] + H+ [cytosol] | several | - | ampG [ECO103_0410] | -
N-Acetyl-D-glucosamine(anhydrous)N-Acetylmuramyl-tripeptide amidase | N-Acetyl-D-glucosamine(anhydrous)N-Acetylmuramyl-tripeptide + H2O → L-alanine-D-glutamate-meso-2,6-diaminoheptanedioate + N-Acetyl-D-glucosamine(anhydrous)N-Acetylmuramic acid | cytosol | - | ampD [ECO103_0110] | -
L-alanyl-gamma-D-glutamyl-meso-diaminopimelate hydrolase | L-alanine-D-glutamate-meso-2,6-diaminoheptanedioate + H2O → Meso-2,6-Diaminoheptanedioate + L-alanine-D-glutamate | cytosol | - | mpaA [ECO103_1491] | -
L-alanyl-gamma-glutamate epimerase | L-alanine-D-glutamate ⇌ L-alanine-L-glutamate | cytosol | 5.1.1.20 | ycjG [ECO103_1490] | -
L-alanyl-gamma-L-glutamate peptidase | L-alanine-L-glutamate + H2O → L-Alanine + L-Glutamate | cytosol | 3.4.13.18 | pepD [ECO103_0252] | -
UDP-N-acetylmuramate:L-alanyl-gamma-D-glutamyl-meso-diaminopimelate ligase | L-alanine-D-glutamate-meso-2,6-diaminoheptanedioate + ATP + UDP-N-acetylmuramate → ADP + H+ + Phosphate + UDP-N-acetylmuramoyl-L-alanyl-D-gamma-glutamyl-meso-2,6-diaminopimelate | cytosol | - | mpl [ECO103_5029] | -
N-Acetyl-D-glucosamine(anhydrous)N-Acetylmuramyl beta -1,4-N-acetylglucosaminidase | N-Acetyl-D-glucosamine(anhydrous)N-Acetylmuramic acid + H2O → N-Acetyl-D-glucosamine + 1,6-anhydrous-N-Acetylmuramate | cytosol | - | nagZ [ECO103_1152] | -
N-acetylglucosamine kinase | N-Acetyl-D-glucosamine + ATP → N-Acetyl-D-glucosamine 6-phosphate + ADP + H+ | cytosol | 2.7.1.59 | ycfX [ECO103_1164] | -
1,6-anhydrous-N-Acetylmuramate kinase | 1,6-anhydrous-N-Acetylmuramate + ATP + H2O → N-acetylmuramate 6-phosphate + ADP + H+ | cytosol | - | anmK [ECO103_1781] | -
N-Acetyl-D-glucosamine(anhydrous)N-Acetylmuramyl-tripeptide beta -1,4-N-acetylglucosaminidase | N-Acetyl-D-glucosamine(anhydrous)N-Acetylmuramyl-tripeptide + H2O → N-Acetyl-D-glucosamine + 1,6-anhydrous-N-Acetylmuramyl-tripeptide | cytosol | - | nagZ [ECO103_1152] | -
Anhydrous-N-Acetylmuramyl-tripeptide amidase | 1,6-anhydrous-N-Acetylmuramyl-tripeptide + H2O → L-alanine-D-glutamate-meso-2,6-diaminoheptanedioate + 1,6-anhydrous-N-Acetylmuramate | cytosol | - | ampD [ECO103_0110] | -
N-Acetyl-D-glucosamine(anhydrous)N-Acetylmuramyl-tripeptide amidase (periplasm) | N-Acetyl-D-glucosamine(anhydrous)N-Acetylmuramyl-tripeptide + H2O → L-alanine-D-glutamate-meso-2,6-diaminoheptanedioate + N-Acetyl-D-glucosamine(anhydrous)N-Acetylmuramic acid | periplasm | - | amiA [ECO103_2953] or amiC [ECO103_3376] or amiB [ECO103_4962] | -
Tripeptide (LalaDgluMdap) transport via ABC system (periplasm) | L-alanine-D-glutamate-meso-2,6-diaminoheptanedioate [periplasm] + ATP [cytosol] + H2O [cytosol] → L-alanine-D-glutamate-meso-2,6-diaminoheptanedioate [cytosol] + ADP [cytosol] + H+ [cytosol] + Phosphate [cytosol] | several | - | mppA [ECO103_1496] and oppB [ECO103_1344] and oppC [ECO103_1345] and oppD [ECO103_1346] and oppF [ECO103_1347] | -
GlcNAc-anhMurNAc transport in via proton symport (periplasm) | N-Acetyl-D-glucosamine(anhydrous)N-Acetylmuramic acid [periplasm] + H+ [periplasm] → N-Acetyl-D-glucosamine(anhydrous)N-Acetylmuramic acid [cytosol] + H+ [cytosol] | several | - | ampG [ECO103_0410] | -
N-Acetyl-D-glucosamine(anhydrous)N-Acetylmuramyl-tetrapeptide amidase (periplasm) | N-Acetyl-D-glucosamine(anhydrous)N-Acetylmuramyl-tetrapeptide + H2O → L-alanine-D-glutamate-meso-2,6-diaminoheptanedioate-D-alanine + N-Acetyl-D-glucosamine(anhydrous)N-Acetylmuramic acid | periplasm | - | amiA [ECO103_2953] or amiC [ECO103_3376] or amiB [ECO103_4962] | -
Tetrapeptide L,D-carboxypeptidase (periplasm) | L-alanine-D-glutamate-meso-2,6-diaminoheptanedioate-D-alanine + H2O → L-alanine-D-glutamate-meso-2,6-diaminoheptanedioate + D-Alanine | periplasm | - | - | -
Tetrapeptide (LalaDgluMdapDala) transport via ABC system (periplasm) | L-alanine-D-glutamate-meso-2,6-diaminoheptanedioate-D-alanine [periplasm] + ATP [cytosol] + H2O [cytosol] → L-alanine-D-glutamate-meso-2,6-diaminoheptanedioate-D-alanine [cytosol] + ADP [cytosol] + H+ [cytosol] + Phosphate [cytosol] | several | - | oppA [ECO103_1343] and oppB [ECO103_1344] and oppC [ECO103_1345] and oppD [ECO103_1346] and oppF [ECO103_1347] | -
Tetrapeptide L,D-carboxypeptidase | L-alanine-D-glutamate-meso-2,6-diaminoheptanedioate-D-alanine + H2O → L-alanine-D-glutamate-meso-2,6-diaminoheptanedioate + D-Alanine | cytosol | - | ldcA [ECO103_1294] | -
UDP-N-acetylmuramate:L-alanyl-gamma-D-glutamyl-meso-diaminopimelate-D-alanine ligase | L-alanine-D-glutamate-meso-2,6-diaminoheptanedioate-D-alanine + ATP + UDP-N-acetylmuramate → ADP + H+ + Phosphate + UDP-N-acetylmuramoyl-L-alanyl-D-gamma-glutamyl-meso-2,6-diaminopimelate-D-alanine | cytosol | - | mpl [ECO103_5029] | -
UDP-N-acetylmuramoyl-L-alanyl-D-gamma-glutamyl-meso-2,6-diaminopimelate-D-alanine L,D-carboxypeptidase | H2O + UDP-N-acetylmuramoyl-L-alanyl-D-gamma-glutamyl-meso-2,6-diaminopimelate-D-alanine → D-Alanine + UDP-N-acetylmuramoyl-L-alanyl-D-gamma-glutamyl-meso-2,6-diaminopimelate | cytosol | - | ldcA [ECO103_1294] | -
N-Acetyl-D-glucosamine(anhydrous)N-Acetylmuramyl-tetrapeptide L,D-carboxypeptidase (periplasmic) | N-Acetyl-D-glucosamine(anhydrous)N-Acetylmuramyl-tetrapeptide + H2O → D-Alanine + N-Acetyl-D-glucosamine(anhydrous)N-Acetylmuramyl-tripeptide | periplasm | - | - | -
GlcNAc-anhMurNAc tetrapeptide transport in via proton symport (periplasm) | N-Acetyl-D-glucosamine(anhydrous)N-Acetylmuramyl-tetrapeptide [periplasm] + H+ [periplasm] → N-Acetyl-D-glucosamine(anhydrous)N-Acetylmuramyl-tetrapeptide [cytosol] + H+ [cytosol] | several | - | ampG [ECO103_0410] | -
N-Acetyl-D-glucosamine(anhydrous)N-Acetylmuramyl-tetrapeptide amidase | N-Acetyl-D-glucosamine(anhydrous)N-Acetylmuramyl-tetrapeptide + H2O → L-alanine-D-glutamate-meso-2,6-diaminoheptanedioate-D-alanine + N-Acetyl-D-glucosamine(anhydrous)N-Acetylmuramic acid | cytosol | - | ampD [ECO103_0110] | -
N-Acetyl-D-glucosamine(anhydrous)N-Acetylmuramyl-tetrapeptide L,D-carboxypeptidase | N-Acetyl-D-glucosamine(anhydrous)N-Acetylmuramyl-tetrapeptide + H2O → D-Alanine + N-Acetyl-D-glucosamine(anhydrous)N-Acetylmuramyl-tripeptide | cytosol | - | ldcA [ECO103_1294] | -
N-Acetyl-D-glucosamine(anhydrous)N-Acetylmuramyl-tetrapeptide beta -1,4-N-acetylglucosaminidase | N-Acetyl-D-glucosamine(anhydrous)N-Acetylmuramyl-tetrapeptide + H2O → N-Acetyl-D-glucosamine + 1,6-anhydrous-N-Acetylmuramyl-tetrapeptide | cytosol | - | nagZ [ECO103_1152] | -
Anhydrous-N-Acetylmuramyl-tetrapeptide amidase | 1,6-anhydrous-N-Acetylmuramyl-tetrapeptide + H2O → L-alanine-D-glutamate-meso-2,6-diaminoheptanedioate-D-alanine + 1,6-anhydrous-N-Acetylmuramate | cytosol | - | ampD [ECO103_0110] | -
Anhydrous-N-Acetylmuramyl-tetrapeptide L,D-carboxypeptidase | 1,6-anhydrous-N-Acetylmuramyl-tetrapeptide + H2O → D-Alanine + 1,6-anhydrous-N-Acetylmuramyl-tripeptide | cytosol | - | ldcA [ECO103_1294] | -
Murein D,D-endopeptidase (murein5px4p) (periplasm) | H2O + Two disacharide linked murein units, pentapeptide crosslinked tetrapeptide (A2pm->D-ala) (middle of chain) → Two linked disacharide pentapeptide and tetrapeptide murein units (uncrosslinked, middle of chain) | periplasm | - | dacB [ECO103_3929] or mepA [ECO103_2793] or pbpG [ECO103_2610] | -
Murein D,D-endopeptidase (murein4px4px4p) (periplasm) | H2O + Three disacharide linked murein units (tetrapeptide crosslinked tetrapeptide (A2pm->D-ala) & tetrapeptide corsslinked tetrapeptide (A2pm->D-ala)) (middle of chain) → Three disacharide linked murein units (tetrapeptide crosslinked tetrapeptide (A2pm->D-ala), one uncrosslinked tetrapaptide) (middle of chain) | periplasm | - | dacB [ECO103_3929] or mepA [ECO103_2793] or pbpG [ECO103_2610] | -
Murein lytic transglycosylase (murein4px4p4p) (periplasm) | Three disacharide linked murein units (tetrapeptide crosslinked tetrapeptide (A2pm->D-ala), one uncrosslinked tetrapaptide) (middle of chain) → N-Acetyl-D-glucosamine(anhydrous)N-Acetylmuramyl-tetrapeptide + Two disacharide linked murein units, tetrapeptide corsslinked tetrapeptide (A2pm->D-ala) (middle of chain) | periplasm | - | mltB [ECO103_3236] or emtA [ECO103_1295] or mltC [ECO103_3546] or yfhD [ECO103_3079] or slt [ECO103_5253] or mltA [ECO103_3356] | -
Murein D,D-endopeptidase (murein4px4p) (periplasm) | H2O + Two disacharide linked murein units, tetrapeptide corsslinked tetrapeptide (A2pm->D-ala) (middle of chain) → Two linked disacharide tetrapeptide murein units (uncrosslinked, middle of chain) | periplasm | - | dacB [ECO103_3929] or mepA [ECO103_2793] or pbpG [ECO103_2610] | -
Murein lytic transglycosylase (murein4p4p) (periplasm) | Two linked disacharide tetrapeptide murein units (uncrosslinked, middle of chain) → 2 N-Acetyl-D-glucosamine(anhydrous)N-Acetylmuramyl-tetrapeptide | periplasm | - | yfhD [ECO103_3079] or mltC [ECO103_3546] or slt [ECO103_5253] or mltA [ECO103_3356] or mltB [ECO103_3236] or emtA [ECO103_1295] | -
Murein L,D-endopeptidase (murein3px3p) (periplasm) | H2O + Two disacharide linked murein units, tripeptide crosslinked tripeptide (A2pm->A2pm) (middle of chain) → Two linked disacharide tripeptide murein units (uncrosslinked, middle of chain) | periplasm | - | - | -
Murein lytic transglycosylase (murein3p3p) (periplasm) | Two linked disacharide tripeptide murein units (uncrosslinked, middle of chain) → 2 N-Acetyl-D-glucosamine(anhydrous)N-Acetylmuramyl-tripeptide | periplasm | - | emtA [ECO103_1295] or mltC [ECO103_3546] or yfhD [ECO103_3079] or slt [ECO103_5253] or mltA [ECO103_3356] or mltB [ECO103_3236] | -
Murein L,D-endopeptidase (murein5px3p) (periplasm) | H2O + Two disacharide linked murein units, pentapeptide corsslinked tripeptide (A2pm->A2pm) (middle of chain) → Two linked disacharide pentapeptide and tripeptide murein units (uncrosslinked, middle of chain) | periplasm | - | - | -

Genes: ycfX, mppA, oppB, oppC, oppD, oppF, ldcA, oppA, ampG, ampD, amiA, amiC, amiB, nagZ, ycjG, anmK, mpaA, pepD, dacB, mepA, pbpG, yfhD, mltC, slt, mltA, mltB, emtA, mpl